Signal Transduction pathways downstream of activated HER family of receptors
Targetable “Driver” Mutations in Non Small Cell Lung Cancer. R. Vijayalakshmi, et al. Indian J Surg Oncol. 2011 Sep;2(3):178-188. PMC3272176, F1

Signal Transduction pathways downstream of activated HER family of receptors. Two kinds of cell survival strategies that operate downstream of activated HER family of tyrosine kinases (represented as homo and hetero dimers) with the cascade of signaling events with some of the key signaling components are shown. The Ras-Raf-MEK-ERK pathway is shown in the left and phosphatidyl inositol 3 kinase PI3K-AKT pathway is shown in the right. The key points along the pathway that can have targeted inhibition are depicted with a “star”. ERK- Extracellular Regulated kinase, GRB2- Growth Factor receptor bound protein 2, mTOR- mammalian target of Rapamycin

Text mining of the figure suggests these Homo sapiens genes: PTEN, MTOR, CCND1
